A mathematical model

Component concentrations
  values: Na_ext = 1 mM, Na_int = 0 mM, H_ext = 0.000251189 mM, H_int = 0.001 mM, NH4_ext = 0 mM, NH4_int = 0 mM
  d(Na_ext)/dtime = 100
Component fluxes
  plot = (-Na_ext) / (J_NHE3_Na / J_NHE3_Na_Max)

This is Weinstein_1995_NHE3 (CellML model, repository biosimulations/biosimulations-physiome).

Publication: PMID 7658195

Na/H antiporter ion transport kidney proximal tubule renal